A drug group

This drug group is Iobenguane (123I).
KEGG drug group DG01193

[Members]
D04557  Iobenguane I 123 (USP)
D01729  3-Iodobenzylguanidine (123I) (JAN)  <JP>
D04559  Iobenguane sulfate I 123 (USAN)  <US>

[Comment]
ATC code: V09IX01
